Regulon: MurR regulon
Species: Staphylococcus haemolyticus JCSC1435
Database: RegPrecise 3
Biological process: N-acetylmuramate utilization
Effector: N-acetylmuramate-6-phosphate
Regulator family: RpiR
Regulator locus tag: SH0740
Regulog: MurR - Staphylococcaceae
Regulator type: Transcription factor
Regulation mode: repressor
Size: 4 genes in 1 operons
Method: comparative genomics reconstruction; positions are relative to the first gene's start codon

Regulated operons:
Operon SA0184-murQ-murT-murR
  Site: AATTATAAAAATTATATAATA at -91 (score 5.6)
  SA0184 (SH0743): Outer surface protein of unknown function, N-acetylmuramate-related
  murQ (SH0742): N-acetylmuramic acid 6-phosphate etherase (EC 4.2.-.-)
  murT (SH0741): predicted N-acetylmuramate PTS system, IIBC components
  murR (SH0740): predicted N-acetylmuramate-6-phosphate-responsive transcriptional regulator, RpiR family
